Organism: Legionella pneumophila (strain Lens)

Sub-pathway: pyridoxal 5'-phosphate from pyridoxamine 5'-phosphate
Step 1 of 1: Pyridoxine/pyridoxamine 5'-phosphate oxidase, gene pdxH (lpl0582), UniProt Q5WZ02, EC 1.4.3.5
  pyridoxamine 5'-phosphate + O2 + H2O = pyridoxal 5'-phosphate + H2O2 + NH4(+) [RHEA:15817]
  pyridoxine 5'-phosphate + O2 = pyridoxal 5'-phosphate + H2O2 [RHEA:15149]
  Cofactors: FMN
  Evidence for the pathway: by sequence model

Sub-pathway: pyridoxal 5'-phosphate from pyridoxine 5'-phosphate
Step 1 of 1: Pyridoxine/pyridoxamine 5'-phosphate oxidase, gene pdxH (lpl0582), UniProt Q5WZ02, EC 1.4.3.5
  pyridoxamine 5'-phosphate + O2 + H2O = pyridoxal 5'-phosphate + H2O2 + NH4(+) [RHEA:15817]
  pyridoxine 5'-phosphate + O2 = pyridoxal 5'-phosphate + H2O2 [RHEA:15149]
  Cofactors: FMN
  Evidence for the pathway: by sequence model

Pathway: pyridoxal 5'-phosphate salvage (cofactor metabolism) in Legionella pneumophila (strain Lens).
